Organism: Homo sapiens
Source: ComPPI, location

Members (9918):
1. Q53XN1, Q53XZ3, Q53Y01, Q53YE2, Q53YK7, Q53YU7, Q53YY0, Q53ZR1, Q53ZX0, Q53ZZ1, Q541P7, Q543A1, Q546E0, Q546G0, Q547S7, Q547U9, Q549N5, Q54A15, Q54A98, Q58A54, Q58EZ6, Q58F07, Q58F09, Q59E85, Q59EA3, Q59EN6, Q59ER8, Q59ES2, Q59ES3, Q59EW6, Q59EX7, Q59EZ1, Q59F04, Q59F91, Q59FD2, Q59FD5, Q59FG1, Q59FG5, Q59FH2, Q59FP8, Q59FQ5, Q59FR6, Q59FT4, Q59FV0, Q59G12, Q59G17, Q59G56, Q59G95, Q59GD8, Q59GF1
2. Q59GL5, Q59GN8, Q59GP3, Q59GW0, Q59GW3, Q59GX2, Q59H02, Q59H14, Q59H16, Q59H34, Q59H90, Q59H91, Q59HC2, Q59HG2, Q59HG8, Q5BJH6, Q5CZ70, Q5CZH6, Q5F0I5, Q5FC01, Q5GRF9, Q5H8V1, Q5HY57, Q5HYF3, Q5HYF5, Q5HYI4, Q5HYM3, Q5IEC8, Q5JNW1, Q5JPC1, Q5JPT6, Q5JQI0, Q5JRG1, Q5JWD1, Q5JXI2, Q5KU17, Q5MJQ3, Q5PXD5, Q5QNS2, Q5QNZ2, Q5QTR4, Q5R352, Q5RIB0, Q5RIB3, Q5RIB5, Q5RJ85, Q5RZ99, Q5SR05, Q5SR67, Q5ST80
3. Q5STB2, Q5STB3, Q5STJ7, Q5STP9, Q5STV3, Q5SUJ9, Q5SVJ7, Q5SWX3, Q5T094, Q5T097, Q5T2W9, Q5T321, Q5T6Z8, Q5T7S2, Q5T9B9, Q5T9Y4, Q5TBB8, Q5TCK7, Q5TDE2, Q5TE63, Q5TEH8, Q5TG12, Q5TH30, Q5TIH2, Q5TLG3, Q5TYM6, Q5TZT0, Q5TZZ9, Q5U003, Q5U058, Q5U091, Q5U0K8, Q5U0N0, Q5U0Q1, Q5U3C2, Q5U8S2, Q5UCE2, Q5ULA9, Q5V9X9, Q5VSF9, Q5VT82, Q5VU50, Q5VUC6, Q5VVF5, Q5VVV9, Q5VW52, Q5VWE5, Q5VZ30, Q5VZX0, Q5W005
4. Q5W0W2, Q5W9H2, Q5XG91, Q5XKG2, Q5Y7A1, Q5Y7A2, Q5ZGX3, Q60FE5, Q60I31, Q63HP7, Q658V6, Q659C3, Q68CY6, Q68D34, Q68D44, Q68VJ8, Q69YX3, Q69YZ7, Q6AI28, Q6AWA7, Q6AWA9, Q6AWC7, Q6AZ88, Q6AZW6, Q6B0F7, Q6B4S4, Q6DU14, Q6EWN4, Q6FG43, Q6FG93, Q6FGG2, Q6FGG4, Q6FGK0, Q6FGM0, Q6FGP0, Q6FGQ5, Q6FGT0, Q6FGU7, Q6FH10, Q6FH25, Q6FH89, Q6FHE2, Q6FHH6, Q6FHJ6, Q6FHL3, Q6FHL7, Q6FHM9, Q6FHT8, Q6FHZ4, Q6FHZ7
5. Q6FIB4, Q6FIG4, Q6FIH7, Q6FII3, Q6GMT0, Q6GYA4, Q6H2G3, Q6H2H2, Q6I9S7, Q6I9S8, Q6I9T4, Q6I9V5, Q6IAE6, Q6IAL2, Q6IAM7, Q6IAT1, Q6IAW1, Q6IAX1, Q6IAZ3, Q6IB11, Q6IB63, Q6IBA9, Q6IBB5, Q6IBC4, Q6IBD0, Q6IBD6, Q6IBH0, Q6IBP4, Q6ICP4, Q6ICQ8, Q6ICR9, Q6IQ50, Q6IS01, Q6IZA2, Q6LEU9, Q6MZF9, Q6MZK0, Q6MZP1, Q6N001, Q6NSB6, Q6NSF1, Q6NSI7, Q6NSJ8, Q6NSL8, Q6NUK7, Q6NUL7, Q6NUP5, Q6NUQ2, Q6NVC0, Q6NVW1
6. Q6NVZ8, Q6NZX3, Q6P2G0, Q6P2R3, Q6P3T1, Q6P452, Q6P4D7, Q6P4R6, Q6P5T0, Q6PAU8, Q6PIF1, Q6PJ06, Q6PJ25, Q6PJ65, Q6PJ99, Q6PKC6, Q6R739, Q6SL56, Q6UWM0, Q6V1P8, Q6YN44, Q6ZMD3, Q6ZMH4, Q6ZPD7, Q6ZR87, Q6ZT31, Q6ZTH0, Q6ZU25, Q6ZUN2, Q70LR4, Q71JB2, Q71UM8, Q75L79, Q75L80, Q75ME0, Q75MR5, Q762B6, Q7GIM7, Q7GXY9, Q7GXZ4, Q7KYT6, Q7KZA3, Q7L4K8, Q7L9G8, Q7RU07, Q7Z2I8, Q7Z2V8, Q7Z345, Q7Z376, Q7Z3G1
7. Q7Z3H2, Q7Z3J4, Q7Z3T3, Q7Z3T9, Q7Z4F3, Q7Z4G9, Q7Z4S8, Q7Z513, Q7Z543, Q7Z545, Q7Z549, Q7Z5C0, Q7Z5C1, Q7Z5T0, Q7Z682, Q7Z725, Q7Z738, Q7Z783, Q860B5, Q86SJ1, Q86ST5, Q86SV2, Q86T81, Q86TD3, Q86TL3, Q86TM7, Q86TW5, Q86TW6, Q86TZ5, Q86UC8, Q86UZ8, Q86V90, Q86VN6, Q86VN9, Q86VR1, Q86VZ3, Q86WJ2, Q86WJ6, Q86WV2, Q86WV8, Q86XA6, Q86XC4, Q86XM6, Q86XV3, Q86Y85, Q86YI0, Q8IUN0, Q8IUV6, Q8IV17, Q8IVK2
8. Q8IW08, Q8IW23, Q8IW47, Q8IW54, Q8IXB0, Q8IY40, Q8IY78, Q8IYG4, Q8IYH3, Q8IZ09, Q8N169, Q8N2E5, Q8N2W3, Q8N3U8, Q8N424, Q8N433, Q8N450, Q8N4D4, Q8N4N7, Q8N4Q7, Q8N538, Q8N5N8, Q8N619, Q8N6C9, Q8N6H6, Q8N6I2, Q8N7W7, Q8N8F1, Q8N8U5, Q8N8Y1, Q8N9T1, Q8NAK2, Q8NBG6, Q8NBH6, Q8NBL9, Q8NBS1, Q8NBU0, Q8NC95, Q8NCI4, Q8NCM9, Q8NDM9, Q8NEK6, Q8NF06, Q8NFM5, Q8NHI6, Q8NHK6, Q8NHS7, Q8NI16, Q8TA92, Q8TAF6
9. Q8TAM4, Q8TAN2, Q8TAS3, Q8TAW8, Q8TBI1, Q8TBU7, Q8TBX0, Q8TBZ7, Q8TC24, Q8TCA4, Q8TCB3, Q8TDP4, Q8TDP5, Q8TDY1, Q8WTZ8, Q8WU57, Q8WUE2, Q8WUV1, Q8WZ05, Q8WZ48, Q8WZ77, Q92927, Q92942, Q95HA4, Q95HB9, Q95HC2, Q96AI9, Q96BA4, Q96CG0, Q96CY4, Q96DN7, Q96E98, Q96ES5, Q96FB2, Q96FX9, Q96FY7, Q96GG5, Q96GL6, Q96H71, Q96HX3, Q96I30, Q96IA0, Q96IB4, Q96IM8, Q96J80, Q96KT3, Q96L35, Q96LN2, Q96MZ1, Q96N83
10. Q96NX2, Q96P81, Q96PJ7, Q96QC4, Q96RV2, Q96T62, Q99740, Q99777, Q9BR81, Q9BSN4, Q9BSP0, Q9BT39, Q9BTI6, Q9BU27, Q9BUA0, Q9BUG9, Q9BVT0, Q9BW24, Q9H0J7, Q9H200, Q9H5R2, Q9H616, Q9H6Y0, Q9H7C1, Q9H7I6, Q9H9C0, Q9HB00, Q9HC19, Q9HCG4, Q9HD19, Q9NPR5, Q9NQC5, Q9NRW8, Q9NS89, Q9NSM3, Q9NSR3, Q9NSS6, Q9NUU4, Q9NUX8, Q9NW50, Q9NW51, Q9NW72, Q9NX22, Q9NXV7, Q9UEU6, Q9UEX5, Q9UF51, Q9UF83, Q9UFD5, Q9UFY2
11. Q9UG85, Q9UII7, Q9UIU0, Q9UME6, Q9UMI8, Q9UMK5, Q9UP03, Q9Y3Y1, Q9Y6T4, QPCT, QRFPR, QSOX1, QSOX2, R3HDML, RAB10, RAB11A, RAB11B, RAB11FIP2, RAB11FIP3, RAB11FIP4, RAB11FIP5, RAB13, RAB14, RAB15, RAB17, RAB18, RAB19, RAB1A, RAB1B, RAB1C, RAB20, RAB21, RAB22A, RAB23, RAB24, RAB25, RAB26, RAB27A, RAB27B, RAB28, RAB29, RAB2A, RAB2B, RAB30, RAB31, RAB32, RAB33A, RAB33B, RAB34, RAB35
12. RAB36, RAB37, RAB38, RAB39A, RAB39B, RAB3A, RAB3B, RAB3C, RAB3D, RAB3GAP2, RAB40A, RAB40AL, RAB40B, RAB40C, RAB41, RAB43, RAB4A, RAB4B, RAB5A, RAB5B, RAB5C, RAB5IF, RAB6A, RAB6B, RAB6C, RAB7A, RAB8A, RAB8B, RAB9A, RAB9B, RABAC1, RABGAP1L, RABGGTB, RABIF, RABL2A, RABL3, RAC1, RAC2, RAC3, RACGAP1, RACK1, RAD51C, RAD52, RAET1E, RAET1G, RAET1L, RAF1, RAI14, RAI2, RALA
13. RALB, RALBP1, RALGAPA2, RALGDS, RALGPS1, RAMP1, RAMP2, RAMP3, RAN, RANBP9, RANGRF, RAP1A, RAP1B, RAP1GAP, RAP1GAP2, RAP2A, RAP2B, RAP2C, RAPGEF2, RAPGEF3, RAPGEF4, RAPGEF6, RAPH1, RAPSN, RASA1, RASA2, RASA3, RASA4, RASA4B, RASAL1, RASAL2, RASAL3, RASD1, RASD2, RASEF, RASGEF1A, RASGEF1B, RASGEF1C, RASGRF1, RASGRP1, RASGRP2, RASGRP3, RASGRP4, RASL10A, RASL10B, RASL11A, RASL11B, RASL12, RASSF2, RASSF3
14. RASSF4, RBBP8NL, RBM18, RBM3, RBMX, RBP3, RBP4, RBSN, RC3H1, RC3H2, RCAN1, RCC2, RCCD1, RCE1, RCOR2, RDH10, RDH5, RDX, RECK, REEP1, REEP2, REEP3, REEP4, REEP5, REEP6, REG1A, REG1B, REG3A, REG4, RELL1, RELN, RELT, REM1, REM2, REN, REPS1, RER1, RERG, RET, RETN, RETREG1, RETREG2, RETREG3, RETSAT, REXO2, RFESD, RFFL, RFLNB, RFPL1, RFPL2
15. RFPL3, RFT1, RFTN1, RFTN2, RGL1, RGL2, RGL4, RGMA, RGMB, RGN, RGP1, RGR, RGS1, RGS10, RGS11, RGS12, RGS13, RGS14, RGS16, RGS17, RGS18, RGS19, RGS2, RGS20, RGS22, RGS3, RGS4, RGS5, RGS6, RGS7, RGS8, RGS9, RGSL1, RHAG, RHBDD1, RHBDD2, RHBDD3, RHBDF1, RHBDF2, RHBDL1, RHBDL2, RHBDL3, RHBG, RHCG, RHEB, RHEBL1, RHEX, RHO, RHOA, RHOB
16. RHOBTB2, RHOBTB3, RHOC, RHOD, RHOF, RHOG, RHOH, RHOJ, RHOQ, RHOT1, RHOT2, RHOV, RIC1, RIC3, RIC8A, RIC8B, RICTOR, RIF1, RIGI, RILP, RILPL1, RILPL2, RIMBP2, RIMBP3, RIMS1, RIMS2, RIMS4, RIN1, RIOK2, RIOK3, RIPK1, RIPOR1, RIPOR2, RIT1, RIT2, RLN1, RLN2, RLN3, RMDN2, RMDN3, RNASE1, RNASE10, RNASE11, RNASE13, RNASE2, RNASE3, RNASE4, RNASE6, RNASE7, RNASE9
17. RNASET2, RND1, RND2, RND3, RNF103, RNF114, RNF121, RNF122, RNF128, RNF130, RNF139, RNF146, RNF149, RNF150, RNF152, RNF166, RNF167, RNF170, RNF175, RNF180, RNF182, RNF183, RNF185, RNF186, RNF19A, RNF19B, RNF213, RNF217, RNF222, RNF24, RNF26, RNF31, RNF32, RNF34, RNF40, RNF41, RNF43, RNF5, RNF6, RNFT1, RNFT2, RNLS, RNMT, RNPEP, ROBO1, ROBO2, ROBO4, ROCK1, ROGDI, ROM1
18. ROMO1, ROPN1, ROPN1B, ROPN1L, ROR1, ROR2, ROS1, RP1, RP1L1, RP2, RPAP1, RPE65, RPGR, RPGRIP1, RPGRIP1L, RPH3A, RPH3AL, RPL12, RPL14, RPL28, RPL30, RPL36A, RPL36AL, RPL38, RPL39, RPL7, RPL7A, RPL8, RPLP0, RPN1, RPN2, RPP38-DT, RPRM, RPS13, RPS14, RPS18, RPS19, RPS25, RPS27, RPS27A, RPS3, RPS6, RPS6KB1, RPS6KC1, RPSA, RPTN, RPTOR, RPUSD1, RRAD, RRAGA
19. RRAS, RRAS2, RRBP1, RRH, RRM2, RRP7A, RRP8, RS1, RSAD1, RSAD2, RSBN1L, RSC1A1, RSPH1, RSPH3, RSPH9, RSPO1, RSPO2, RSPO3, RSPO4, RSPRY1, RSU1, RTBDN, RTL4, RTL8C, RTN1, RTN2, RTN3, RTN4, RTN4R, RTN4RL1, RTN4RL2, RTP2, RTP4, RTP5, RUFY3, RUSC1, RUSC2, RUSF1, RUVBL1, RXFP1, RXFP2, RXFP3, RXFP4, RXRA, RXRB, RXYLT1, RYK, RYR1, RYR2, RYR3
20. S100A1, S100A10, S100A11, S100A12, S100A13, S100A14, S100A16, S100A2, S100A3, S100A4, S100A5, S100A6, S100A7, S100A7A, S100A7L2, S100A8, S100A9, S100B, S100G, S100P, S100Z, S1PR1, S1PR2, S1PR3, S1PR4, S1PR5, S4R302, S4R410, S6FRS6, SAA1, SAA2, SAA4, SAAL1, SACM1L, SAG, SAMD1, SAMD4A, SAMD8, SAMHD1, SAMM50, SAMSN1, SAPCD1, SAPCD2, SAR1B, SARAF, SARG, SARM1, SASH3, SAXO1, SAYSD1
21. SBF1, SBF2, SBSN, SBSPON, SC5D, SCAI, SCAMP1, SCAMP2, SCAMP3, SCAMP4, SCAMP5, SCAP, SCAPER, SCARA3, SCARA5, SCARB1, SCARB2, SCARF1, SCCPDH, SCD, SCD5, SCEL, SCFD1, SCG2, SCG3, SCG5, SCGB1A1, SCGB1D1, SCGB1D2, SCGB1D4, SCGB2A1, SCGB2B2, SCGB3A1, SCGB3A2, SCGN, SCHIP1, SCIMP, SCIN, SCLT1, SCN10A, SCN1A, SCN1B, SCN2A, SCN2B, SCN3A, SCN3B, SCN4A, SCN4B, SCN5A, SCN8A
22. SCNN1A, SCNN1B, SCNN1D, SCNN1G, SCPEP1, SCRG1, SCRIB, SCT, SCTR, SCUBE1, SCUBE2, SCUBE3, SCYL3, SDC1, SDC2, SDC3, SDC4, SDCBP, SDCCAG8, SDE2, SDF2, SDF4, SDHA, SDHB, SDHC, SDHD, SDK1, SDK2, SDR16C5, SDR39U1, SDR42E1, SEC11A, SEC11C, SEC14L4, SEC16B, SEC22A, SEC22B, SEC22C, SEC23A, SEC31A, SEC31B, SEC61A1, SEC61A2, SEC61B, SEC61G, SEC62, SEC63, SECTM1, SEL1L, SEL1L2
23. SEL1L3, SELE, SELENBP1, SELENOI, SELENOK, SELENOP, SELL, SELP, SELPLG, SEMA3A, SEMA3B, SEMA3C, SEMA3E, SEMA3F, SEMA3G, SEMA4A, SEMA4B, SEMA4C, SEMA4D, SEMA4F, SEMA4G, SEMA5B, SEMA6A, SEMA6D, SEMA7A, SEMG1, SEMG2, SENP1, SENP7, SEPSECS, SEPTIN1, SEPTIN12, SEPTIN2, SEPTIN3, SEPTIN4, SEPTIN5, SEPTIN6, SEPTIN7, SERF1A, SERINC1, SERINC2, SERINC3, SERINC5, SERP1, SERP2, SERPINA1, SERPINA10, SERPINA12, SERPINA3, SERPINA4
24. SERPINA5, SERPINA6, SERPINA7, SERPINB1, SERPINB10, SERPINB11, SERPINB12, SERPINB13, SERPINB2, SERPINB3, SERPINB4, SERPINB5, SERPINB6, SERPINB7, SERPINB8, SERPINB9, SERPINC1, SERPIND1, SERPINE1, SERPINE2, SERPINF1, SERPINF2, SERPING1, SERPINH1, SERPINI1, SERPINI2, SERTM1, SESN2, SESTD1, SETDB1, SETX, SEZ6, SEZ6L2, SFN, SFRP1, SFRP2, SFRP4, SFRP5, SFSWAP, SFT2D1, SFT2D2, SFT2D3, SFTA2, SFTPA1, SFTPA2, SFTPB, SFTPC, SFTPD, SFXN1, SFXN2
25. SFXN3, SFXN4, SFXN5, SGCA, SGCB, SGCD, SGCE, SGCG, SGCZ, SGIP1, SGMS1, SGMS2, SGPL1, SGPP1, SGTA, SH2B1, SH2B2, SH2D3A, SH2D3C, SH2D4A, SH2D5, SH3BGR, SH3BGRL, SH3BP1, SH3BP4, SH3D19, SH3D21, SH3GL1, SH3GL2, SH3GLB1, SH3KBP1, SH3RF1, SH3YL1, SHANK1, SHANK2, SHANK3, SHB, SHBG, SHC1, SHC2, SHC3, SHC4, SHH, SHISA2, SHISA6, SHISA9, SHISAL2A, SHKBP1, SHOC2, SHROOM1
26. SHROOM2, SHROOM3, SHTN1, SI, SIAE, SIDT2, SIGIRR, SIGLEC1, SIGLEC10, SIGLEC11, SIGLEC12, SIGLEC5, SIGLEC6, SIGLEC7, SIGLEC8, SIGLEC9, SIGLECL1, SIGMAR1, SIKE1, SIL1, SIN3B, SIPA1, SIPA1L1, SIPA1L3, SIRPA, SIRPB1, SIRPD, SIRPG, SIRT2, SIRT7, SIT1, SIVA1, SKAP1, SKAP2, SKOR1, SLA, SLA2, SLAMF1, SLAMF6, SLAMF7, SLAMF8, SLC10A1, SLC10A2, SLC10A3, SLC10A4, SLC10A6, SLC10A7, SLC11A2, SLC12A1, SLC12A2
27. SLC12A3, SLC12A4, SLC12A5, SLC12A6, SLC12A7, SLC12A8, SLC12A9, SLC13A2, SLC13A3, SLC13A4, SLC13A5, SLC14A1, SLC14A2, SLC15A1, SLC15A2, SLC15A3, SLC15A4, SLC15A5, SLC16A1, SLC16A10, SLC16A11, SLC16A12, SLC16A13, SLC16A14, SLC16A2, SLC16A3, SLC16A4, SLC16A5, SLC16A6, SLC16A7, SLC16A8, SLC16A9, SLC17A1, SLC17A2, SLC17A5, SLC17A7, SLC17A9, SLC18A1, SLC18A2, SLC18A3, SLC18B1, SLC19A1, SLC19A2, SLC19A3, SLC1A1, SLC1A2, SLC1A3, SLC1A4, SLC1A5, SLC1A6
28. SLC1A7, SLC20A1, SLC20A2, SLC22A1, SLC22A11, SLC22A12, SLC22A13, SLC22A14, SLC22A16, SLC22A17, SLC22A2, SLC22A20P, SLC22A23, SLC22A24, SLC22A3, SLC22A4, SLC22A5, SLC22A6, SLC22A7, SLC22A8, SLC22A9, SLC23A1, SLC23A2, SLC23A3, SLC24A1, SLC24A5, SLC25A1, SLC25A10, SLC25A11, SLC25A12, SLC25A13, SLC25A14, SLC25A15, SLC25A16, SLC25A17, SLC25A18, SLC25A19, SLC25A2, SLC25A20, SLC25A21, SLC25A22, SLC25A23, SLC25A24, SLC25A25, SLC25A26, SLC25A27, SLC25A28, SLC25A29, SLC25A3, SLC25A30
29. SLC25A31, SLC25A32, SLC25A33, SLC25A34, SLC25A35, SLC25A36, SLC25A37, SLC25A38, SLC25A39, SLC25A4, SLC25A40, SLC25A41, SLC25A42, SLC25A43, SLC25A44, SLC25A46, SLC25A47, SLC25A48, SLC25A5, SLC25A51, SLC25A52, SLC25A53, SLC25A6, SLC26A1, SLC26A11, SLC26A2, SLC26A3, SLC26A6, SLC26A8, SLC26A9, SLC27A1, SLC27A2, SLC27A3, SLC27A4, SLC27A5, SLC27A6, SLC29A1, SLC29A2, SLC29A3, SLC2A1, SLC2A11, SLC2A12, SLC2A13, SLC2A14, SLC2A2, SLC2A3, SLC2A4, SLC2A5, SLC2A6, SLC2A8
30. SLC2A9, SLC30A1, SLC30A10, SLC30A2, SLC30A3, SLC30A4, SLC30A5, SLC30A6, SLC30A7, SLC30A8, SLC30A9, SLC31A1, SLC31A2, SLC32A1, SLC33A1, SLC34A1, SLC34A2, SLC34A3, SLC35A1, SLC35A2, SLC35A3, SLC35A4, SLC35A5, SLC35B1, SLC35B2, SLC35B3, SLC35B4, SLC35C1, SLC35C2, SLC35D1, SLC35D3, SLC35E1, SLC35E2A, SLC35E3, SLC35E4, SLC35F1, SLC35F2, SLC35F5, SLC35F6, SLC35G1, SLC35G2, SLC35G5, SLC36A1, SLC36A3, SLC37A1, SLC37A3, SLC37A4, SLC38A1, SLC38A10, SLC38A2
31. SLC38A3, SLC38A4, SLC38A5, SLC38A6, SLC38A7, SLC38A9, SLC39A1, SLC39A10, SLC39A11, SLC39A12, SLC39A13, SLC39A14, SLC39A2, SLC39A3, SLC39A4, SLC39A5, SLC39A6, SLC39A7, SLC39A8, SLC39A9, SLC3A1, SLC3A2, SLC40A1, SLC41A1, SLC41A2, SLC41A3, SLC43A1, SLC43A2, SLC43A3, SLC44A1, SLC44A2, SLC44A3, SLC44A5, SLC45A1, SLC45A2, SLC45A4, SLC46A1, SLC46A3, SLC47A1, SLC48A1, SLC49A3, SLC49A4, SLC4A1, SLC4A10, SLC4A1AP, SLC4A2, SLC4A3, SLC4A4, SLC4A5, SLC4A7
32. SLC4A8, SLC50A1, SLC51A, SLC51B, SLC52A1, SLC52A2, SLC5A1, SLC5A11, SLC5A12, SLC5A2, SLC5A3, SLC5A4, SLC5A5, SLC5A6, SLC5A7, SLC5A8, SLC66A1, SLC66A2, SLC67A1, SLC6A1, SLC6A11, SLC6A12, SLC6A13, SLC6A15, SLC6A17, SLC6A2, SLC6A20, SLC6A3, SLC6A4, SLC6A5, SLC6A6, SLC6A8, SLC6A9, SLC7A1, SLC7A10, SLC7A11, SLC7A13, SLC7A14, SLC7A2, SLC7A3, SLC7A5, SLC7A5P1, SLC7A6, SLC7A7, SLC7A8, SLC7A9, SLC8A1, SLC8A2, SLC8A3, SLC8B1
33. SLC9A1, SLC9A2, SLC9A3, SLC9A4, SLC9A5, SLC9A6, SLC9A7, SLC9A8, SLC9A9, SLC9B2, SLC9C1, SLCO1A2, SLCO1B1, SLCO1C1, SLCO2A1, SLCO2B1, SLCO3A1, SLCO4A1, SLCO4C1, SLCO6A1, SLF1, SLF2, SLFN12L, SLIT1, SLIT2, SLIT3, SLITRK1, SLITRK2, SLITRK3, SLITRK4, SLITRK5, SLK, SLMAP, SLN, SLPI, SLURP1, SLURP2, SLX4, SMAD1, SMAD3, SMAD7, SMAGP, SMAP1, SMARCA4, SMC5, SMCO4, SMDT1, SMG1, SMIM11, SMIM12
34. SMIM14, SMIM19, SMIM2, SMIM20, SMIM29, SMIM43, SMN1, SMO, SMOC1, SMOC2, SMPD1, SMPD2, SMPD3, SMPD4, SMPDL3A, SMPDL3B, SMPX, SMR3A, SMR3B, SMURF1, SNAP23, SNAP25, SNAP29, SNAP47, SNAPIN, SNCA, SNED1, SNF8, SNHG28, SNN, SNORC, SNPH, SNRK, SNTA1, SNTB1, SNTB2, SNTG1, SNTG2, SNX1, SNX11, SNX12, SNX13, SNX14, SNX18, SNX19, SNX2, SNX27, SNX3, SNX30, SNX32
35. SNX33, SNX4, SNX5, SNX6, SNX7, SNX8, SNX9, SOAT1, SOAT2, SOCS5, SOCS6, SOD1, SOD3, SORBS1, SORBS3, SORCS1, SORCS2, SORCS3, SORD, SORL1, SORT1, SOST, SOSTDC1, SOX13, SPA17, SPACA1, SPACA3, SPACA4, SPACA7, SPAG11B, SPAG16, SPAG4, SPARC, SPARCL1, SPART, SPAST, SPATA12, SPATA13, SPATA20, SPATA31A3, SPATA31A7, SPATA31H1, SPATA6, SPATA7, SPATC1L, SPCS1, SPCS2, SPG11, SPG21, SPG7
36. SPHK1, SPHK2, SPINK1, SPINK2, SPINK4, SPINK5, SPINK6, SPINK7, SPINK9, SPINT1, SPINT2, SPMIP8, SPN, SPNS1, SPNS3, SPOCK1, SPOCK2, SPOCK3, SPON1, SPON2, SPP1, SPP2, SPPL2A, SPPL2B, SPPL2C, SPPL3, SPRED1, SPRED2, SPRED3, SPRING1, SPRN, SPRY1, SPRY2, SPRY3, SPTAN1, SPTBN1, SPTBN2, SPTBN4, SPTBN5, SPTLC1, SPTLC2, SPTSSA, SPTSSB, SPX, SQLE, SRA1, SRC, SRCIN1, SRD5A1, SRD5A2
37. SRD5A3, SREBF1, SREBF2, SRGAP2, SRGN, SRI, SRMS, SRP14, SRP68, SRPK1, SRPRA, SRPRB, SRPX2, SSC4D, SSC5D, SSH1, SSH2, SSH3, SSMEM1, SSPN, SSPOP, SSR1, SSR2, SSR3, SSR4, SST, SSTR1, SSTR2, SSTR3, SSTR4, SSTR5, SSX2IP, ST14, ST3GAL1, ST3GAL2, ST3GAL3, ST3GAL4, ST3GAL5, ST3GAL6, ST6GAL1, ST6GALNAC1, ST6GALNAC2, ST6GALNAC3, ST6GALNAC4, ST6GALNAC5, ST6GALNAC6, ST7, ST7L, ST8SIA1, ST8SIA2
38. ST8SIA3, ST8SIA4, ST8SIA5, STAB1, STAB2, STAC, STAC2, STAC3, STAG3, STAM2, STAMBP, STAMBPL1, STARD10, STARD3, STARD3NL, STARD4, STAT1, STAT2, STAT3, STATH, STAU1, STBD1, STC1, STC2, STEAP1, STEAP1B, STEAP2, STEAP3, STEAP4, STIL, STIM1, STIM2, STIMATE, STING1, STIP1, STK10, STK11, STK11IP, STK17A, STK26, STK33, STK38, STK39, STMN1, STMN2, STMN3, STMN4, STOM, STOML1, STOML2
39. STOML3, STON1, STON2, STOX2, STRA6, STRN, STRN3, STS, STT3A, STT3B, STX10, STX11, STX12, STX16, STX17, STX18, STX19, STX1A, STX1B, STX2, STX3, STX4, STX5, STX6, STX7, STX8, STXBP1, STXBP2, STXBP3, STXBP4, STXBP5, STXBP5L, STXBP6, STYK1, SUCLG1, SUCLG2, SUCNR1, SUCO, SUGCT, SUGT1, SULF1, SULF2, SUMO1, SUN1, SUN2, SUN5, SUOX, SUPT6H, SURF1, SURF2
40. SURF4, SUSD1, SUSD2, SUSD3, SUSD4, SUSD6, SV2A, SV2B, SV2C, SVBP, SVEP1, SVIL, SVIP, SVOP, SVOPL, SWAP70, SWSAP1, SYAP1, SYCP2, SYK, SYMPK, SYN1, SYN2, SYN3, SYNC, SYNDIG1, SYNE1, SYNE2, SYNE4, SYNGAP1, SYNGR1, SYNGR2, SYNGR3, SYNGR4, SYNJ1, SYNJ2, SYNJ2BP, SYNM, SYNPO, SYNPO2, SYNPR, SYP, SYPL1, SYPL2, SYS1, SYT1, SYT10, SYT11, SYT12, SYT13
41. SYT14, SYT15, SYT16, SYT17, SYT2, SYT3, SYT4, SYT5, SYT6, SYT7, SYT8, SYT9, SYTL1, SYTL2, SYTL3, SYTL4, SYTL5, SYVN1, SZT2, TAAR8, TAAR9, TAB2, TAC1, TAC3, TAC4, TACC2, TACR1, TACR2, TACR3, TACSTD2, TADA1, TAFA1, TAFA3, TAFA4, TAFA5, TAFAZZIN, TAGLN2, TAMALIN, TANC1, TAOK2, TAOK3, TAP1, TAP2, TAPBP, TAPBPL, TAPT1, TAS1R1, TAS1R2, TAS1R3, TAS2R10
42. TAS2R19, TAS2R41, TAS2R5, TAS2R60, TAS2R7, TAS2R8, TASP1, TATDN3, TBC1D10A, TBC1D10B, TBC1D10C, TBC1D13, TBC1D14, TBC1D15, TBC1D16, TBC1D17, TBC1D19, TBC1D2, TBC1D20, TBC1D22A, TBC1D22B, TBC1D23, TBC1D24, TBC1D2B, TBC1D3, TBC1D30, TBC1D31, TBC1D32, TBC1D5, TBC1D8B, TBC1D9, TBC1D9B, TBCC, TBCD, TBCE, TBCK, TBX3, TBXA2R, TBXAS1, TC2N, TCAF1, TCAF2, TCEAL4, TCEAL5, TCHH, TCHHL1, TCHP, TCIM, TCIRG1, TCN1
43. TCN2, TCP11, TCTE1, TCTN1, TCTN2, TCTN3, TDG, TDP1, TEC, TECR, TECTA, TEDC2, TEK, TEKT1, TEKT2, TEKT3, TEKT4, TEKT5, TELO2, TENM1, TENM2, TENM3, TENM4, TERT, TES, TESC, TEX10, TEX101, TEX14, TEX2, TEX261, TEX264, TEX28, TEX9, TF, TFF1, TFF2, TFF3, TFPI, TFPI2, TFR2, TFRC, TG, TGFA, TGFB1, TGFB1I1, TGFB2, TGFB3, TGFBI, TGFBR1
44. TGFBR2, TGFBR3, TGFBRAP1, TGM1, TGM2, TGM3, TGM4, TGM5, TGM7, TGOLN2, TGS1, TH, THAP12, THBD, THBS1, THBS2, THBS3, THBS4, THEM5, THEM6, THNSL2, THPO, THSD4, THSD7A, THSD7B, THY1, TIAM1, TIAM2, TICAM1, TIE1, TIGD7, TIGIT, TIMM10, TIMM10B, TIMM13, TIMM17A, TIMM17B, TIMM21, TIMM22, TIMM23, TIMM23B, TIMM44, TIMM8A, TIMM8B, TIMM9, TIMMDC1, TIMP1, TIMP2, TIMP3, TIMP4
45. TINAG, TINAGL1, TIRAP, TJAP1, TJP1, TJP2, TJP3, TKT, TKTL2, TLCD1, TLCD2, TLCD3A, TLCD4, TLE2, TLL1, TLL2, TLN1, TLN2, TLR1, TLR10, TLR2, TLR3, TLR4, TLR5, TLR6, TLR7, TLR8, TLR9, TM2D1, TM2D2, TM2D3, TM4SF1, TM4SF18, TM4SF19, TM4SF20, TM4SF4, TM4SF5, TM6SF1, TM6SF2, TM7SF2, TM7SF3, TM9SF1, TM9SF2, TM9SF3, TM9SF4, TMBIM1, TMBIM4, TMBIM6, TMC1, TMC5
46. TMC6, TMC7, TMC8, TMCC1, TMCC2, TMCC3, TMCO1, TMCO2, TMCO3, TMCO4, TMCO5A, TMED10, TMED2, TMED3, TMED4, TMED5, TMED7, TMED9, TMEFF2, TMEM100, TMEM101, TMEM102, TMEM104, TMEM106A, TMEM106B, TMEM106C, TMEM107, TMEM108, TMEM109, TMEM11, TMEM115, TMEM120A, TMEM120B, TMEM121, TMEM121B, TMEM123, TMEM126A, TMEM126B, TMEM127, TMEM128, TMEM129, TMEM130, TMEM131, TMEM131L, TMEM132A, TMEM132C, TMEM132D, TMEM134, TMEM135, TMEM138
47. TMEM139, TMEM140, TMEM141, TMEM143, TMEM144, TMEM147, TMEM14A, TMEM14B, TMEM14C, TMEM150A, TMEM154, TMEM160, TMEM161A, TMEM161B, TMEM164, TMEM165, TMEM167A, TMEM167B, TMEM168, TMEM169, TMEM17, TMEM171, TMEM174, TMEM175, TMEM176A, TMEM176B, TMEM177, TMEM179B, TMEM181, TMEM182, TMEM183A, TMEM183BP, TMEM184A, TMEM184B, TMEM184C, TMEM185A, TMEM185B, TMEM186, TMEM187, TMEM19, TMEM192, TMEM200A, TMEM201, TMEM205, TMEM207, TMEM208, TMEM209, TMEM212, TMEM214, TMEM216
48. TMEM218, TMEM219, TMEM220, TMEM222, TMEM223, TMEM225, TMEM229B, TMEM230, TMEM231, TMEM234, TMEM236, TMEM237, TMEM239, TMEM241, TMEM242, TMEM243, TMEM245, TMEM248, TMEM25, TMEM252, TMEM254, TMEM255A, TMEM255B, TMEM256, TMEM258, TMEM259, TMEM260, TMEM266, TMEM267, TMEM268, TMEM270, TMEM276, TMEM30A, TMEM30B, TMEM31, TMEM33, TMEM35A, TMEM35B, TMEM37, TMEM38A, TMEM38B, TMEM39A, TMEM39B, TMEM40, TMEM41A, TMEM41B, TMEM42, TMEM43, TMEM44, TMEM45A
49. TMEM45B, TMEM47, TMEM50A, TMEM50B, TMEM51, TMEM52B, TMEM53, TMEM54, TMEM59, TMEM59L, TMEM60, TMEM62, TMEM63A, TMEM63B, TMEM63C, TMEM64, TMEM65, TMEM67, TMEM68, TMEM69, TMEM70, TMEM72, TMEM74, TMEM74B, TMEM79, TMEM86A, TMEM86B, TMEM87A, TMEM87B, TMEM88, TMEM8B, TMEM9, TMEM91, TMEM94, TMEM95, TMEM97, TMEM9B, TMIGD1, TMIGD2, TMPO, TMPPE, TMPRSS11A, TMPRSS11B, TMPRSS11D, TMPRSS12, TMPRSS13, TMPRSS15, TMPRSS2, TMPRSS3, TMPRSS4
50. TMPRSS5, TMPRSS6, TMSB4X, TMSB4Y, TMT1A, TMTC1, TMTC2, TMTC3, TMTC4, TMUB1, TMUB2, TMX1, TMX2, TMX3, TMX4, TNC, TNF, TNFAIP2, TNFAIP6, TNFAIP8L3, TNFRSF10A, TNFRSF10B, TNFRSF10C, TNFRSF10D, TNFRSF11A, TNFRSF11B, TNFRSF12A, TNFRSF13B, TNFRSF13C, TNFRSF14, TNFRSF17, TNFRSF18, TNFRSF19, TNFRSF1A, TNFRSF1B, TNFRSF21, TNFRSF25, TNFRSF4, TNFRSF6B, TNFRSF8, TNFRSF9, TNFSF10, TNFSF11, TNFSF12, TNFSF13, TNFSF13B, TNFSF14, TNFSF15, TNFSF18, TNFSF4
51. TNFSF8, TNFSF9, TNIK, TNK1, TNK2, TNKS1BP1, TNKS2, TNMD, TNN, TNNI2, TNR, TNRC6C, TNS1, TNS2, TNS3, TNS4, TNXB, TOGARAM1, TOLLIP, TOM1, TOMM20, TOMM22, TOMM34, TOMM40, TOMM40L, TOMM7, TOMM70, TOPORS, TOR1A, TOR1AIP1, TOR1AIP2, TOR2A, TOR4A, TP53BP2, TP53I11, TP53I13, TP63, TP73, TPBG, TPCN1, TPCN2, TPD52L1, TPGS2, TPI1, TPM1, TPO, TPR, TPRA1, TPRKB, TPRN
52. TPSAB1, TPSB2, TPSG1, TPST1, TPST2, TPT1, TPTE2, TRAC, TRADD, TRAF2, TRAF3, TRAF3IP1, TRAF3IP3, TRAF5, TRAF6, TRAF7, TRAIP, TRAK2, TRAM1, TRAM1L1, TRAM2, TRAPPC1, TRAPPC13, TRAPPC14, TRAPPC4, TRARG1, TRAT1, TRBC1, TRBV7-9, TRDN, TREH, TREM1, TREM2, TREML1, TREML2, TRH, TRHDE, TRHR, TRIB1, TRIL, TRIM13, TRIM16, TRIM16L, TRIM23, TRIM27, TRIM38, TRIM4, TRIM44, TRIM46, TRIM55
53. TRIM59, TRIM62, TRIM71, TRIM72, TRIM9, TRIML2, TRIP4, TRIP6, TRIR, TRMT1, TRMT10B, TRMT13, TRMT2B, TRO, TRPA1, TRPC1, TRPC3, TRPC4, TRPC5, TRPC6, TRPC7, TRPM1, TRPM2, TRPM3, TRPM4, TRPM5, TRPM6, TRPM7, TRPM8, TRPV1, TRPV2, TRPV3, TRPV4, TRPV5, TRPV6, TSC1, TSC2, TSG101, TSHB, TSHR, TSKU, TSLP, TSNARE1, TSPAN1, TSPAN10, TSPAN11, TSPAN12, TSPAN13, TSPAN14, TSPAN15
54. TSPAN17, TSPAN18, TSPAN2, TSPAN3, TSPAN31, TSPAN33, TSPAN4, TSPAN5, TSPAN6, TSPAN7, TSPAN9, TSPO, TSPO2, TSR2, TSSK1B, TSSK4, TST, TTBK2, TTC17, TTC23, TTC27, TTC28, TTC39A, TTC39B, TTC39C, TTC7B, TTC8, TTF1, TTLL12, TTLL3, TTLL5, TTN, TTR, TTYH2, TTYH3, TUB, TUBA4A, TUBB, TUBB3, TUBB4B, TUFT1, TULP1, TULP2, TULP3, TULP4, TUSC3, TUT4, TVP23A, TVP23B, TVP23C
55. TWF1, TWF2, TWSG1, TXK, TXLNA, TXN, TXNDC11, TXNDC15, TXNDC16, TXNDC5, TXNIP, TYK2, TYR, TYRO3, TYROBP, TYRP1, TYW1, TYW3, U3KPW2, U3KQ86, UACA, UAP1, UBA1, UBA3, UBA52, UBAC1, UBAC2, UBALD1, UBAP1, UBASH3B, UBB, UBC, UBE2A, UBE2B, UBE2C, UBE2D1, UBE2D2, UBE2D3, UBE2D4, UBE2J1, UBE2J2, UBE2QL1, UBE2S, UBE2V1, UBE3B, UBE3C, UBIAD1, UBL4A, UBN1, UBN2
56. UBOX5, UBQLN1, UBQLN2, UBR2, UBR4, UBTD1, UBXN10, UBXN4, UBXN6, UCHL1, UCK1, UCK2, UCKL1, UCMA, UCN, UCN2, UCN3, UCP1, UCP2, UCP3, UGCG, UGT1A1, UGT1A6, UGT2A1, UGT2A2, UGT2A3, UGT2B10, UGT2B15, UGT2B7, UGT3A1, UGT3A2, UGT8, UHMK1, ULBP1, ULBP2, ULBP3, UMOD, UNC119B, UNC13A, UNC13B, UNC13D, UNC50, UNC5A, UNC5B, UNC5C, UNC5CL, UNC79, UNC80, UNC93B1, UPK1A
57. UPK1B, UPK2, UPK3A, UPK3B, UQCC1, UQCC5, UQCC6, UQCR10, UQCR11, UQCRC1, UQCRC2, UQCRFS1, UQCRH, UQCRQ, URB2, USE1, USH1C, USH2A, USP14, USP19, USP2, USP20, USP21, USP3, USP30, USP33, USP4, USP6, USP6NL, USP8, USP9X, USPL1, UST, UTP11, UTP20, UTRN, UTS2, UTS2B, UTS2R, UVRAG, V9GYG7, V9HW50, V9HWC9, V9HWH6, V9HWP0, VAMP1, VAMP2, VAMP3, VAMP4, VAMP5
58. VAMP7, VAMP8, VANGL1, VANGL2, VAPA, VAPB, VASH1, VASH2, VASN, VASP, VAT1, VCAM1, VCAN, VCL, VCP, VCPIP1, VCPKMT, VDAC1, VDAC3, VDR, VEGFA, VEGFB, VEGFC, VEGFD, VEZT, VGF, VHL, VIL1, VILL, VIM, VIP, VIPR1, VIPR2, VIT, VKORC1L1, VLDLR, VMA12, VMA21, VMA22, VMP1, VN1R1, VNN2, VPREB1, VPREB3, VPS13B, VPS18, VPS26A, VPS26B, VPS28, VPS33A
59. VPS33B, VPS35, VPS36, VPS37B, VPS39, VPS41, VPS45, VPS4A, VPS4B, VPS51, VPS52, VPS53, VPS8, VRK2, VSIG1, VSIG10, VSIG10L, VSIG2, VSIG4, VSIG8, VSIR, VSTM1, VSTM2A, VSTM2L, VSTM4, VTCN1, VTI1A, VTI1B, VTN, VWA1, VWA2, VWA7, VWC2, VWC2L, VWCE, VWDE, VWF, VXN, W4VSQ8, W5RWE1, WARS2, WASF1, WASF2, WASH3P, WASHC1, WBP1L, WBP2NL, WBP4, WDFY3, WDFY4
60. WDPCP, WDR1, WDR12, WDR13, WDR19, WDR35, WDR45, WDR45B, WDR53, WDR6, WDR83OS, WFDC1, WFDC10A, WFDC10B, WFDC12, WFDC13, WFDC2, WFDC3, WFDC5, WFDC8, WFDC9, WFIKKN1, WFIKKN2, WFS1, WHRN, WIF1, WIPF1, WIPF2, WIPI1, WIPI2, WIZ, WLS, WNK1, WNK3, WNK4, WNT1, WNT10A, WNT10B, WNT11, WNT16, WNT2, WNT2B, WNT3, WNT3A, WNT4, WNT5A, WNT5B, WNT6, WNT7A, WNT7B
61. WNT8A, WNT9B, WRAP73, WTIP, WWC1, WWOX, WWP1, WWTR1, X5DQS5, X6R2W0, X6R3N0, X6R6S3, X6R824, X6RLX0, XCL1, XCL2, XCR1, XDH, XIAP, XIRP1, XIRP2, XK, XKR3, XKR4, XKR6, XKR8, XKRX, XKRY, XPC, XPO6, XPR1, XRCC5, XRCC6, XRN1, XRRA1, XXYLT1, XYLT1, YARS1, YBX1, YBX3, YES1, YIF1A, YIF1B, YIPF1, YIPF2, YIPF3, YIPF4, YIPF5, YIPF6, YKT6
62. YOD1, YPEL5, YTHDC1, YWHAE, YWHAH, YWHAZ, ZACN, ZAP70, ZBED3, ZBED5, ZBTB33, ZBTB42, ZBTB8A, ZBTB8OS, ZC3H14, ZC4H2, ZDHHC1, ZDHHC11, ZDHHC12, ZDHHC13, ZDHHC14, ZDHHC15, ZDHHC16, ZDHHC17, ZDHHC18, ZDHHC19, ZDHHC2, ZDHHC20, ZDHHC21, ZDHHC22, ZDHHC23, ZDHHC24, ZDHHC3, ZDHHC4, ZDHHC5, ZDHHC6, ZDHHC7, ZDHHC8, ZDHHC9, ZFAND2B, ZFC3H1, ZFP90, ZFP91, ZFPL1, ZFTRAF1, ZFYVE1, ZFYVE19, ZFYVE26, ZFYVE27, ZFYVE28
63. ZG16, ZG16B, ZGPAT, ZHX2, ZMAT3, ZMIZ2, ZMPSTE24, ZMYM1, ZMYND10, ZMYND19, ZNF10, ZNF106, ZNF174, ZNF18, ZNF185, ZNF2, ZNF20, ZNF227, ZNF229, ZNF276, ZNF277, ZNF330, ZNF337, ZNF385A, ZNF397, ZNF407, ZNF446, ZNF497, ZNF503, ZNF510, ZNF536, ZNF571, ZNF598, ZNF599, ZNF646, ZNF649, ZNF653, ZNF655, ZNF688, ZNF706, ZNF717, ZNF783, ZNF785, ZNF79, ZNF804A, ZNF839, ZNG1A, ZNG1B, ZNG1C, ZNG1E
64. ZNG1F, ZNRF1, ZNRF2, ZNRF3, ZNRF4, ZP2, ZP3, ZP4, ZPBP, ZPBP2, ZPLD1, ZPR1, ZSCAN22, ZSCAN29, ZSWIM1, ZSWIM5, ZSWIM8, ZYX

Category: membrane (part 3 of 3)